Equation: sulfoacetaldehyde + NAD(+) + H2O = sulfoacetate + NADH + 2 H(+)
Left side:
- sulfoacetaldehyde [sulfonatoacetaldehyde]: CHEBI:58246; formula C2H3O4S, charge -1; SMILES O=CCS(=O)(=O)[O-]
- NAD(+) [NAD(1−)]: CHEBI:57540; formula C21H26N7O14P2, charge -1; SMILES NC(=O)c1ccc[n+]([C@@H]2O[C@H](COP(=O)([O-])OP(=O)([O-])OC[C@H]3O[C@@H](n4cnc5c(N)ncnc54)[C@H](O)[C@@H]3O)[C@@H](O)[C@H]2O)c1
- H2O [water]: CHEBI:15377; formula H2O, charge 0; SMILES O
Right side:
- sulfoacetate [sulfonatoacetate]: CHEBI:58824; formula C2H2O5S, charge -2; SMILES O=C([O-])CS(=O)(=O)[O-]
- NADH [NADH(2−)]: CHEBI:57945; formula C21H27N7O14P2, charge -2; SMILES NC(=O)C1=CN([C@@H]2O[C@H](COP(=O)([O-])OP(=O)([O-])OC[C@H]3O[C@@H](n4cnc5c(N)ncnc54)[C@H](O)[C@@H]3O)[C@@H](O)[C@H]2O)C=CC1
- 2 x H(+) [hydron]: CHEBI:15378; formula H, charge 1; SMILES [H+]
Reaction SMILES (left to right): [H]C(=O)CS(=O)(=O)[O-].NC(=O)C1=CC=C[N+]([C@@H]2O[C@H](COP(=O)([O-])OP(=O)([O-])OC[C@H]3O[C@@H](N4C=NC5=C4N=CN=C5N)[C@H](O)[C@@H]3O)[C@@H](O)[C@H]2O)=C1.[H]O[H]>>O=C([O-])CS(=O)(=O)[O-].NC(=O)C1=CN([C@@H]2O[C@H](COP(=O)([O-])OP(=O)([O-])OC[C@H]3O[C@@H](N4C=NC5=C4N=CN=C5N)[C@H](O)[C@@H]3O)[C@@H](O)[C@H]2O)C=CC1.[H+].[H+]
Status: approved, chemically balanced.
Specific form of: an aldehyde + NAD(+) + H2O = a carboxylate + NADH + 2 H(+) (RHEA:16185)

Enzymes curated in Swiss-Prot (1 proteins, 1 organisms):
- Neptuniibacter caesariensis: safD (Q2BN77; experimental; PMID:18506422)

Literature: PMID:18506422

Enzyme classification: EC 1.2.1.73, sulfoacetaldehyde dehydrogenase
Gene Ontology function: GO:0102984 sulfoacetaldehyde dehydrogenase (NAD+) activity
Cross-references: KEGG R06980; MetaCyc RXN-9592
Rhea entry RHEA:25637.
